(3S)-3-hydroxypentanoyl-CoA + H2O = (3S)-3-hydroxypentanoate + CoA + H(+)
Rhea reaction RHEA:55096

Participants:
- (3S)-3-hydroxypentanoyl-CoA [(S)-3-hydroxypentanoyl-CoA(4−)]: CHEBI:138607; formula C26H40N7O18P3S, charge -4; SMILES CC[C@H](O)CC(=O)SCCNC(=O)CCNC(=O)[C@H](O)C(C)(C)COP(=O)([O-])OP(=O)([O-])OC[C@H]1O[C@@H](n2cnc3c(N)ncnc32)[C@H](O)[C@@H]1OP(=O)([O-])[O-]
- H2O [water]: CHEBI:15377; formula H2O, charge 0; SMILES O
- (3S)-3-hydroxypentanoate [(S)-3-hydroxypentanoate]: CHEBI:138608; formula C5H9O3, charge -1; SMILES CC[C@H](O)CC(=O)[O-]
- CoA [coenzyme A(4−)]: CHEBI:57287; formula C21H32N7O16P3S, charge -4; SMILES CC(C)(COP(=O)([O-])OP(=O)([O-])OC[C@H]1O[C@@H](n2cnc3c(N)ncnc32)[C@H](O)[C@@H]1OP(=O)([O-])[O-])[C@@H](O)C(=O)NCCC(=O)NCCS
- H(+) [hydron]: CHEBI:15378; formula H, charge 1; SMILES [H+]
Reaction SMILES (left to right): CC[C@H](O)CC(=O)SCCNC(=O)CCNC(=O)[C@H](O)C(C)(C)COP(=O)([O-])OP(=O)([O-])OC[C@H]1O[C@@H](N2C=NC3=C2N=CN=C3N)[C@H](O)[C@@H]1OP(=O)([O-])[O-].[H]O[H]>>CC[C@H](O)CC(=O)[O-].CC(C)(COP(=O)([O-])OP(=O)([O-])OC[C@H]1O[C@@H](N2C=NC3=C2N=CN=C3N)[C@H](O)[C@@H]1OP(=O)([O-])[O-])[C@@H](O)C(=O)NCCC(=O)NCCS.[H+]
Status: approved, chemically balanced.
Gene Ontology function: GO:0141126 short-chain fatty acyl-CoA hydrolase activity
Specific form of: a short-chain fatty acyl-CoA + H2O = a short-chain fatty acid + CoA + H(+) (RHEA:68180)

Enzymes curated in Swiss-Prot (2 proteins, 2 organisms):
- Escherichia coli (strain K12): tesB, Acyl-CoA thioesterase 2 (P0AGG2; physiological direction left-to-right; experimental; PMID:24271180)
- Escherichia coli O157:H7: tesB, Acyl-CoA thioesterase 2 (P0AGG3; physiological direction left-to-right; by similarity)

Literature: PMID:24271180, PMID:23361005, PMID:21110891
